MNXR174377: beta-1,3'-xylanase

Reaction: beta-D-xylose = 1-3-D-xylooligosaccharides + H2O
Not balanced or not checked.
Compounds:
- beta-D-xylose (MNXM5071; chebi:28161), C5H10O5, charge 0, SMILES O[C@@H]1[C@@H](O)[C@H](O)OC[C@H]1O
- 1-3-D-xylooligosaccharides (MNXM733750; seedM:cpd21749), C15H24O13*2, charge 0, SMILES [*]O[C@@H]1OC[C@@H](O)[C@H](O[C@@H]2OC[C@@H](O)[C@H](O[C@@H]3OC[C@@H](O)[C@H](O[*])[C@H]3O)[C@H]2O)[C@H]1O
- H2O (WATER; mnx:WATER), H2O, charge 0, SMILES [H]O[H]
EC numbers: 3.2.1.72 (xylan 1,3-beta-xylosidase)

The same reaction in each source database:
- ModelSEED rxn17987 (beta-1,3'-xylanase; 1,3-beta-D-xylan xylohydrolase; 1,3-beta-D-xylosidase, exo-1,3-beta-xylosidase; 3-beta-D-xylan xylohydrolase; 3.2.1.72-RXN.c; exo-beta-1,3'-xylanase; xylan 1,3-beta-xylosidase): H2O + 1-3-D-xylooligosaccharides = beta-D-Xylose
